MNXR130048: aldose reductase

Reaction: 3-Cyanobenzaldehyde (MNXM164219) + H(+) (MNXM1) + NADPH (MNXM738702) = 3-Cyanobenzyl alcohol (MNXM164220) + NADP(+) (MNXM5)
Mass and charge balanced.
Compounds:
- 3-Cyanobenzaldehyde (MNXM164219; sabiorkM:25838), C8H5NO, charge 0, SMILES N#CC1=CC(C=O)=CC=C1
- H(+) (MNXM1; mnx:PROTON), H, charge 1, SMILES [H+]
- NADPH (MNXM738702; chebi:57783), C21H26N7O17P3, charge -4, SMILES NC(=O)C1=CN([C@@H]2O[C@H](COP(=O)([O-])OP(=O)([O-])OC[C@H]3O[C@@H](N4C=NC5=C4N=CN=C5N)[C@H](OP(=O)([O-])[O-])[C@@H]3O)[C@@H](O)[C@H]2O)C=CC1
- 3-Cyanobenzyl alcohol (MNXM164220; sabiorkM:25858), C8H7NO, charge 0, SMILES N#CC1=CC(CO)=CC=C1
- NADP(+) (MNXM5; chebi:58349), C21H25N7O17P3, charge -3, SMILES NC(=O)C1=CC=C[N+]([C@@H]2O[C@H](COP(=O)([O-])OP(=O)([O-])OC[C@H]3O[C@@H](N4C=NC5=C4N=CN=C5N)[C@H](OP(=O)([O-])[O-])[C@@H]3O)[C@@H](O)[C@H]2O)=C1
EC numbers: 1.1.1.21 (aldose reductase)

The same reaction in each source database:
- SABIO-RK 10794: H+ + NADPH + 3-Cyanobenzaldehyde = NADP+ + 3-Cyanobenzyl alcohol
